Text mining of the figure suggests these Homo sapiens genes: IMMT, SAFB, NELFCD

Caption: Thiamin biosynthesis pathway in plants. Abbreviations (bold) used for enzyme and transport functions assigned to genes of Arabidopsis and maize (Table ): THIC, hydroxymethylpyrimidine phosphate synthase; THI4, thiazole biosynthetic protein; TH1, hydroxymethylpyrimidine phosphate kinase/hydroxymethylpyrimidine kinase/thiamin-phosphate pyrophosphorylase (dual function enzyme); HETK, hydroxyethylthiazole kinase; TDPK, thiamin diphosphokinase; TPC, mitochondrial thiamin diphosphate carrier. Pathway intermediates and products include HMP-P, hydroxymethylpyrimidine phosphate; HMP-PP, hydroxymethylpyrimidine diphosphate; thiamin; ThDP, thiamin diphosphate; HET, hydroxyethylthiazole; HET-P, hydroxyethylthiazole phosphate. Dashed horizontal lines separate plastidial, cytosolic and mitochondrial compartments of the cell.
Paper: Divisions of labor in the thiamin biosynthetic pathway among organs of maize. Jiahn-Chou Guan, et al. Front Plant Sci. 2014;5:370. PMC4120688, F1
Pathway figure: Thiamin biosynthesis pathway in plants
